RHEA:66160: tyramine + hexanoyl-CoA = N-hexanoyltyramine + CoA + H(+)

Left side:
- tyramine [tyraminium]: CHEBI:327995; formula C8H12NO, charge 1; SMILES [NH3+]CCc1ccc(O)cc1
- hexanoyl-CoA [hexanoyl-CoA(4−)]: CHEBI:62620; formula C27H42N7O17P3S, charge -4; SMILES CCCCCC(=O)SCCNC(=O)CCNC(=O)[C@H](O)C(C)(C)COP(=O)([O-])OP(=O)([O-])OC[C@H]1O[C@@H](n2cnc3c(N)ncnc32)[C@H](O)[C@@H]1OP(=O)([O-])[O-]
Right side:
- N-hexanoyltyramine: CHEBI:166901; formula C14H21NO2, charge 0; SMILES CCCCCC(=O)NCCc1ccc(O)cc1
- CoA [coenzyme A(4−)]: CHEBI:57287; formula C21H32N7O16P3S, charge -4; SMILES CC(C)(COP(=O)([O-])OP(=O)([O-])OC[C@H]1O[C@@H](n2cnc3c(N)ncnc32)[C@H](O)[C@@H]1OP(=O)([O-])[O-])[C@@H](O)C(=O)NCCC(=O)NCCS
- H(+) [hydron]: CHEBI:15378; formula H, charge 1; SMILES [H+]
Reaction SMILES (left to right): [NH3+]CCC1=CC=C(O)C=C1.CCCCCC(=O)SCCNC(=O)CCNC(=O)[C@H](O)C(C)(C)COP(=O)([O-])OP(=O)([O-])OC[C@H]1O[C@@H](N2C=NC3=C2N=CN=C3N)[C@H](O)[C@@H]1OP(=O)([O-])[O-]>>CCCCCC(=O)NCCC1=CC=C(O)C=C1.CC(C)(COP(=O)([O-])OP(=O)([O-])OC[C@H]1O[C@@H](N2C=NC3=C2N=CN=C3N)[C@H](O)[C@@H]1OP(=O)([O-])[O-])[C@@H](O)C(=O)NCCC(=O)NCCS.[H+]
Status: approved, chemically balanced.

Enzymes curated in Swiss-Prot (1 proteins, 1 organisms):
- Drosophila melanogaster (Fruit fly): speck, Arylalkylamine N-acetyltransferase 1 (Q94521; experimental; PMID:25406072)

Literature: PMID:25406072
